One carbon enzyme systems Serine hydroxymethyltransferase (SHMT) and Glycine cleavage complex (GCV)

Organism: Theileria parva Muguga
Source: Library of Apicomplexan Metabolic Pathways (LAMP)

Serine hydroxymethyltransferase (SHMT) is the enzyme which catalyses the conversion of serine to glycine and vice versa. This enzyme provides the capability of de novo glycine biosynthesis. This capability is present in all apicomplexans including Plasmodium Toxoplasma, Cryptosporidium and Theileria species [1]. In addition, it is important to folate metabolism as this glycine biosynthesis also leads to synthesis of 5,10-methylene-tetrahydrofolate, an essential substrate of thymidylate synthase enzyme (catalyses generation of thymidine nucleotides). The characterisation, expression and kinetic studies with P. falciparum SHMT demonstrates that it is a regulatory step of thymidylate cycle and serves a good drug target [2]. Glycine cleavage system is a system of four proteins and they are P-protein, T-protein, L-protein and H-protein. When glycine is in excess, the first three proteins catalyse three enzymatic steps and H-protein acts as an aminomethyl-group carrier. This set of reactions generates carbon dioxide, ammonia and 5,10-methylene-THF utilising glycine and tetrahydrofolate as substrates. In addition, glycine cleavage systsm transfers electrons to NAD+ generating NADH. In plants, glycine cleavage system is coupled to SHMT [3]. P. falciparum has two isoforms of SHMT, one localised primarily to cytosol and other to mitochondrion [4]. Piroplasma species have one isoform of SHMT as in T. gondii. As Plasmodium is auxotrophic to serine [1], it may catalyse serine biosynthesis when glycine is in excess (from haemoglobin digestion) and SHMT may be coupled to glycine cleavage system (MPMP SHMT and GCV pathway). This might also be true for Piroplasma species as they are auxotrophic to serine.

Enzymes:
- Glycine dehydrogenase (P-protein); EC Number: 1.4.4.2; Gene id: Missing in annotation
- Dihydrolipoamide dehydrogenase (L-protein); EC Number: 1.8.1.4; Gene id: TP03_0227
- Serine hydroxymethyltransferase (SHMT); EC Number: 2.1.2.1; Gene id: TP01_0390
- Aminomethyltransferase (T-protein); EC Number: 2.1.2.10; Gene id: TP01_0480
- Aminomethyltransferase (T-protein); EC Number: 2.1.2.10; Gene id: TP01_0521
- H-protein-lipoyllysine (H-protein); EC Number: none; Gene id: TP02_0234
